LPS lipid A biosynthesis in Sphingopyxis alaskensis (strain DSM 13593 / LMG 18877 / RB2256) (Sphingomonas alaskensis)

Class: Bacterial outer membrane biogenesis

Member: Bifunctional protein GlmU, gene glmU (Sala_1370), UniProt Q1GTD8, EC 2.7.7.23, 2.3.1.157
  alpha-D-glucosamine 1-phosphate + acetyl-CoA = N-acetyl-alpha-D-glucosamine 1-phosphate + CoA + H(+) [RHEA:13725]
  N-acetyl-alpha-D-glucosamine 1-phosphate + UTP + H(+) = UDP-N-acetyl-alpha-D-glucosamine + diphosphate [RHEA:13509]
  Cofactors: Mg(2+)
  Location: Cytoplasm
  Evidence for the pathway: by sequence model
